PON2 (Homo sapiens): relations recorded in HumanCyc
Pathway Commons derived these pairs by rule from the database's reactions. Any PMIDs belong to those reactions, and may not test the pair.

PON2 catalyses a step that precedes the step catalysed by ACSS1; ACSS2 [PMID 10843999]; ACSS3; SULT1A2 [PMID 447677].
PON2 controls consumption of aminoparathion; aryl dialkyl phosphate; paraoxon; parathion; parathion-methyl; phenyl acetate [PMID 20839225].
PON2 controls production of 4-aminophenol; 4-nitrophenolate; Dimethylthiophosphate; O,O-diethyl thiophosphate; acetate; dialkyl phosphate(1-); diethylphosphate(1-); phenols.